Serpina1e (MGI:MGI:891967)
Organism: Mus musculus
Type: Gene Ontology causal activity model

Annotated activities:
- Serpina1e acts causally upstream of or within response to peptide hormone [direct assay: PMID 15795238]
- Serpina1e acts causally upstream of or within response to cytokine (occurs in bone marrow) [direct assay: PMID 15795238]